MNXR97197: Transport into the mitochondria (carnitine)

Reaction: (4E,7E,10E,13E,16E)-docosapentaenoylcarnitine [side 1] = (4E,7E,10E,13E,16E)-docosapentaenoylcarnitine [side 2]
Mass and charge balanced. Transport between compartments.
Compounds:
- (4E,7E,10E,13E,16E)-docosapentaenoylcarnitine (MNXM8558; chebi:134423), C29H47NO4, charge 0, SMILES CCCCC/C=C/C/C=C/C/C=C/C/C=C/C/C=C/CCC(=O)OC(CC(=O)[O-])C[N+](C)(C)C

The same reaction in each source database:
- BiGG DCSPTN1CRNt (Transport into the mitochondria (carnitine)): Docosa-4,7,10,13,16-pentaenoyl carnitine [mitochondrion] = Docosa-4,7,10,13,16-pentaenoyl carnitine [cytosol]
- VMH ADRNCRNt: Adrenyl carnitine [cytosol] => Adrenyl carnitine [mitochondrion]
- VMH DCSPTN1CRNt: docosa-4,7,10,13,16-pentaenoyl carnitine [cytosol] => docosa-4,7,10,13,16-pentaenoyl carnitine [mitochondrion]
